Left side:
- prostaglandin E2 [prostaglandin E2(1−)]: CHEBI:606564; formula C20H31O5, charge -1; SMILES CCCCC[C@H](O)/C=C/[C@H]1[C@H](O)CC(=O)[C@@H]1C/C=C\CCCC(=O)[O-]
Right side:
- prostaglandin A2 [prostaglandin A2(1−)]: CHEBI:133370; formula C20H29O4, charge -1; SMILES CCCCC[C@H](O)/C=C/[C@H]1C=CC(=O)[C@@H]1C/C=C\CCCC(=O)[O-]
- H2O [water]: CHEBI:15377; formula H2O, charge 0; SMILES O
Reaction SMILES (left to right): CCCCC[C@H](O)/C=C/[C@H]1[C@H](O)CC(=O)[C@@H]1C/C=C\CCCC(=O)[O-]>>CCCCC[C@H](O)/C=C/[C@H]1C=CC(=O)[C@@H]1C/C=C\CCCC(=O)[O-].[H]O[H]
Status: approved, chemically balanced.

Literature: PMID:234423

These participants make up RHEA:50536: prostaglandin E2 = prostaglandin A2 + H2O
Cross-references: Reactome R-HSA-2161659.4
